Text mining of the figure suggests these Homo sapiens genes: MSC, CXCL8, CXCR4, CTNNB1

Caption: Mesenchymal stem cells (MSCs) home to lung in response to injury via chemokines and receptors (CXCL8, SDF-1, and CXCR4). On one hand, MSCs differentiate into type II AECs and ameliorate pulmonary fibrosis through canonical Wnt pathway (GSK-3β and β-catenin) and noncanonical Wnt pathway (JNK and PKC). On the other hand, MSCs differentiate into fibroblasts and promote pulmonary fibrosis by activating Wnt/β-catenin signaling. Abbreviations: AECs: alveolar epithelial cells; CXCR4: C-X-C chemokine receptor type 4; CXCL8: interleukin-8; SDF-1: stromal cell derived factor-1; JNK: c-Jun N-terminal kinase; PKC: protein kinase C; GSK: glycogen synthase kinase.
Paper: Mesenchymal stem cells in idiopathic pulmonary fibrosis. Xiaohong Li, et al. Oncotarget. 2017 Nov 24;8(60):102600-102616. PMC5731985, Figure 2
Pathway figure: Mesenchymal stem cells in idiopathic pulmonary fibrosis
